Equation: 2-deoxy-L-scyllo-inosose + L-glutamine = 2-deoxy-scyllo-inosamine + 2-oxoglutaramate
Left side:
- 2-deoxy-L-scyllo-inosose [2-deoxy-scyllo-inosose]: CHEBI:64796; formula C6H10O5, charge 0; SMILES O=C1C[C@@H](O)[C@H](O)[C@@H](O)[C@@H]1O
- L-glutamine [L-glutamine zwitterion]: CHEBI:58359; formula C5H10N2O3, charge 0; SMILES NC(=O)CC[C@H]([NH3+])C(=O)[O-]
Right side:
- 2-deoxy-scyllo-inosamine [2-deoxy-scyllo-inosamine(1+)]: CHEBI:65003; formula C6H14NO4, charge 1; SMILES [NH3+][C@H]1C[C@@H](O)[C@H](O)[C@@H](O)[C@@H]1O
- 2-oxoglutaramate: CHEBI:16769; formula C5H6NO4, charge -1; SMILES NC(=O)CCC(=O)C(=O)[O-]
Reaction SMILES (left to right): O=C1C[C@@H](O)[C@H](O)[C@@H](O)[C@@H]1O.NC(=O)CC[C@H]([NH3+])C(=O)[O-]>>[NH3+][C@H]1C[C@@H](O)[C@H](O)[C@@H](O)[C@@H]1O.NC(=O)CCC(=O)C(=O)[O-]
Status: approved, chemically balanced.

Enzymes curated in Swiss-Prot (8 proteins, 8 organisms):
- Niallia circulans (Bacillus circulans): btrR (Q8G8Y2; experimental; PMID:12374384, PMID:12478783, PMID:15839685)
- Streptomyces kanamyceticus: kanB (Q6L739; experimental; PMID:19219581, PMID:21983602)
- Micromonospora echinospora (Micromonospora purpurea): gntA (Q6QVU4; by similarity)
- Streptoalloteichus tenebrarius (strain ATCC 17920 / DSM 40477 / JCM 4838 / CBS 697.72 / NBRC 16177 / NCIMB 11028 / NRRL B-12390 / A12253. 1 / ISP 5477) (Streptomyces tenebrarius): tbmB (Q2MF17; by similarity)
- Streptomyces fradiae (Streptomyces roseoflavus): neoB (Q53U20; by similarity)
- Streptomyces lividus: livS (Q2MF71; by similarity)
- Streptomyces paromomycinus (Streptomyces rimosus subsp. paromomycinus): parS (Q2MFP2; by similarity)
- Streptomyces ribosidificus: rbmB (Q4R0W2; by similarity)

Literature: PMID:12478783, PMID:19219581, PMID:15313224, PMID:12374384, PMID:12546424, PMID:15827636

Enzyme classification: EC 2.6.1.100, L-glutamine:2-deoxy-scyllo-inosose aminotransferase
Cross-references: KEGG R08890; MetaCyc RXN-13117
Rhea entry RHEA:34147.
